Pathway figure: Schematic diagram for HIF-1A functions in cap-dependent translation of selective mRNAs, cell proliferation, and tumorsphere growth of cancer cells in low O2 environment
Paper: Hypoxia-inducible Factor-1α (HIF-1α) Promotes Cap-dependent Translation of Selective mRNAs through Up-regulating Initiation Factor eIF4E1 in Breast Cancer Cells under Hypoxia Conditions. Tingfang Yi, et al. J Biol Chem. 2013 Jun 28;288(26):18732-18742. PMC3696647, F7
Possible Homo sapiens genes, matched automatically to the figure's text: TSC2, TSC1, RHEB, EIF4E2, MTOR, EIF4E3, RBM4, EIF4G1

Caption: Schematic diagram for HIF-1α functions in cap-dependent translation of selective mRNAs, cell proliferation, and tumorsphere growth of cancer cells in low O2 environment. Hypoxia promotes the expression of eIF4E family members eIF4E1 and eIF4E2 in breast cancer cells. The expression of eIF4E3 is largely inhibited in cancer cells at both normoxia and hypoxia. HIF-1α binds HREs in the eIF4E1 promoter region and up-regulates eIF4E1 expression. Increased eIF4E1 facilitates formation of eIF4E-eIF4G complex, elevates translation of selective mRNAs important for cancer cell adaptation to hypoxia stresses, and subsequently promotes cancer cell proliferation and tumorsphere growth at low O2 conditions. Breast cancer cells acquire resistance to hypoxia by uncoupling the oxygen-responsive signaling pathway from mTOR function, eliminating suppression of protein synthesis mediated by hypophosphorylated 4E-BPs (, ) (in dashed frame). Black arrows or lines are from previous reports of other groups (, ); blue arrows or lines are from this study. p-4E-BPs, hyperphosphorylation of 4E-BPs; AMPK, AMP-activated protein kinase; RHEB, Ras homolog enriched in brain.
